MNXR155167: Transport of Cis, Cis-11, 14-Eicosadienoyl Coenzyme A, Diffusion

Reaction: (11Z,14Z)-eicosadienoate [side 1] = (11Z,14Z)-eicosadienoate [side 2]
Mass and charge balanced. Transport between compartments.
Compounds:
- (11Z,14Z)-eicosadienoate (MNXM1106188; chebi:77220), C20H35O2, charge -1, SMILES CCCCC/C=C\C/C=C\CCCCCCCCCC(=O)[O-]

The same reaction in each source database:
- BiGG CE4843td (Transport of Cis, Cis-11, 14-Eicosadienoyl Coenzyme A, Diffusion): Cis,Cis-11,14-Eicosadienoic Acid [extracellular] = Cis,Cis-11,14-Eicosadienoic Acid [cytosol]
- BiGG EX_M00008_e (EX M00008): 11Z,14Z-Eicosadienoic Acid [model boundary] = 11Z,14Z-Eicosadienoic Acid [extracellular]
- BiGG EX_eidi1114ac_e (Exchange of Cis, Cis-11, 14-Eicosadienoyl Coenzyme A): Cis,Cis-11,14-Eicosadienoic Acid [model boundary] = Cis,Cis-11,14-Eicosadienoic Acid [extracellular]
- BiGG HMR_0428 (HMR 0428): 11Z,14Z-Eicosadienoic Acid [cytosol] = 11Z,14Z-Eicosadienoic Acid [extracellular]
